Pathway figure: Action of repurposed drugs targeting the Janus kinase 2/signal transducer and activator of transcription 3 signaling pathway
Paper: Targetable pathways for drug repurposing in gastric cancer. Alba Valero-Almingol, et al. World J Gastroenterol. 2025 Oct 21;31(39). PMC12576563, F3
Possible Homo sapiens genes, matched automatically to the figure's text: IL11, JAK2, STAT3

Caption: Mechanisms of action of repurposed drugs targeting the Janus kinase 2/signal transducer and activator of transcription 3 signaling pathway. Purple form indicated main pathway proteins; light blue form indicated drugs; dark blue form indicated proteins involved in the mechanism of action of the drug; IL11: Interleukin 11; JAK2: Janus kinase 2; STAT3: Signal transducer and activator of transcription 3
